Protein prune homolog (gene PRUNE, UniProt Q5E9Y6, BMDBP00652)

Organism: Bos taurus
Type: enzyme
EC: 3.1.4.17, 3.6.1.14, 3.6.1.25
General function: Energy production and conversion
Specific function: Phosphodiesterase (PDE) that has higher activity toward cAMP than cGMP, as substrate. Plays a role in cell proliferation, is able to induce cell motility and acts as a negative regulator of NME1

Associated metabolites:
Pyrophosphate; Manganese